Transport in Helicobacter pylori 26695
Subsystem of iIT341, a genome-scale metabolic model of Helicobacter pylori 26695. It holds 68 reactions and 29 genes.

1. L-cysteine transport via ABC system, EC 3.6.3.21
   ATP [cytosol] + L-Cysteine [extracellular space] + H2O [cytosol] -> ADP [cytosol] + L-Cysteine [cytosol] + H+ [cytosol] + Phosphate [cytosol]

2. Cytidine transport in via proton symport
   Cytidine [extracellular space] + H+ [extracellular space] -> Cytidine [cytosol] + H+ [cytosol]
   Genes: HP1180

3. Deoxyadenosine transport in via proton symport
   Deoxyadenosine [extracellular space] + H+ [extracellular space] -> Deoxyadenosine [cytosol] + H+ [cytosol]
   Genes: HP1180

4. Adenosine transport in via proton symport
   Adenosine [extracellular space] + H+ [extracellular space] -> Adenosine [cytosol] + H+ [cytosol]
   Genes: HP1180

5. D-alanine transport via proton symport
   D-Alanine [extracellular space] + H+ [extracellular space] -> D-Alanine [cytosol] + H+ [cytosol]
   Genes: HP0942

6. Acetamide transport, extracellular
   Acetamide [extracellular space] <-> Acetamide [cytosol]

7. AAtr
   Acrylamide [extracellular space] <-> Acrylamide [cytosol]

8. 2 oxoglutarate reversible transport via symport
   2-Oxoglutarate [extracellular space] + H+ [extracellular space] <-> 2-Oxoglutarate [cytosol] + H+ [cytosol]
   Genes: HP1091

9. Acetoacetate transport via proton symport
   Acetoacetate [extracellular space] + H+ [extracellular space] <-> Acetoacetate [cytosol] + H+ [cytosol]

10. L alanine reversible transport via proton symport
   L-Alanine [extracellular space] + H+ [extracellular space] -> L-Alanine [cytosol] + H+ [cytosol]
   Genes: HP0942

11. Alanine-Sodium symporter
   L-Alanine [extracellular space] + Sodium [extracellular space] -> L-Alanine [cytosol] + Sodium [cytosol]
   Genes: HP0942

12. Acetaldehyde reversible transport
   Acetaldehyde [extracellular space] <-> Acetaldehyde [cytosol]

13. Deoxycytidine transport in via proton symport
   Deoxycytidine [extracellular space] + H+ [extracellular space] -> Deoxycytidine [cytosol] + H+ [cytosol]
   Genes: HP1180

14. Acetate reversible transport via proton symport
   Acetate [extracellular space] + H+ [extracellular space] <-> Acetate [cytosol] + H+ [cytosol]

15. Adenine transport in via proton symport
   Adenine [extracellular space] + H+ [extracellular space] -> Adenine [cytosol] + H+ [cytosol]

16. L arganine reversible transport via proton symport
   L-Arginine [extracellular space] + H+ [extracellular space] <-> L-Arginine [cytosol] + H+ [cytosol]
   Genes: HP1017

17. L-asparagine transport via ABC system
   L-Asparagine [extracellular space] + ATP [cytosol] + H2O [cytosol] -> ADP [cytosol] + L-Asparagine [cytosol] + H+ [cytosol] + Phosphate [cytosol]

18. L asparagine reversible transport via proton symport
   L-Asparagine [extracellular space] + H+ [extracellular space] -> L-Asparagine [cytosol] + H+ [cytosol]
   Genes: HP0724

19. L aspartate reversible transport via proton symport
   L-Aspartate [extracellular space] + H+ [extracellular space] <-> L-Aspartate [cytosol] + H+ [cytosol]
   Genes: HP0724

20. CO2 transporter via diffusion
   CO2 [extracellular space] <-> CO2 [cytosol]

21. D-serine transport via proton symport
   H+ [extracellular space] + D-Serine [extracellular space] -> H+ [cytosol] + D-Serine [cytosol]
   Genes: HP0942

22. Deoxyuridine transport in via proton symport
   Deoxyuridine [extracellular space] + H+ [extracellular space] -> Deoxyuridine [cytosol] + H+ [cytosol]
   Genes: HP1180

23. Iron (II) transport via ABC system
   ATP [cytosol] + Fe2+ [extracellular space] + H2O [cytosol] -> ADP [cytosol] + Fe2+ [cytosol] + H+ [cytosol] + Phosphate [cytosol]
   Genes: HP0687

24. Iron  III  dicitrate transport via ABC system
   ATP [cytosol] + 2 Citrate [extracellular space] + Iron (Fe3+) [extracellular space] + H2O [cytosol] -> ADP [cytosol] + 2 Citrate [cytosol] + Iron (Fe3+) [cytosol] + H+ [cytosol] + Phosphate [cytosol]
   Genes: (HP0889 and HP0888) or (HP0807 or HP0686 or HP1400)

25. D-glucose transport in via proton symport
   D-Glucose [extracellular space] + H+ [extracellular space] -> D-Glucose [cytosol] + H+ [cytosol]
   Genes: HP1174

26. L-glutamine transport via ABC system, EC 3.6.3.21
   ATP [cytosol] + L-Glutamine [extracellular space] + H2O [cytosol] -> ADP [cytosol] + L-Glutamine [cytosol] + H+ [cytosol] + Phosphate [cytosol]
   Genes: (HP1169 and HP1170) and HP1171 and HP1172

27. Phosphate reversible transport via symport
   H+ [extracellular space] + Phosphate [extracellular space] <-> H+ [cytosol] + Phosphate [cytosol]
   Genes: HP1491

28. Formate transport via diffusion
   Formate [extracellular space] <-> Formate [cytosol]

29. Ethanol reversible transport via proton symport
   Ethanol [extracellular space] + H+ [extracellular space] <-> Ethanol [cytosol] + H+ [cytosol]

30. L glutamate transport via proton symport  reversible
   L-Glutamate [extracellular space] + H+ [extracellular space] <-> L-Glutamate [cytosol] + H+ [cytosol]
   Genes: HP1506

31. Glycine reversible transport via proton symport
   Glycine [extracellular space] + H+ [extracellular space] -> Glycine [cytosol] + H+ [cytosol]
   Genes: HP0942

32. D galactose transport in via proton symport
   D-Galactose [extracellular space] + H+ [extracellular space] -> D-Galactose [cytosol] + H+ [cytosol]
   Genes: HP1174

33. Guanosine transport in via proton symport
   Guanosine [extracellular space] + H+ [extracellular space] -> Guanosine [cytosol] + H+ [cytosol]

34. L lysine reversible transport via proton symport
   H+ [extracellular space] + L-Lysine [extracellular space] <-> H+ [cytosol] + L-Lysine [cytosol]

35. L lactate reversible transport via proton symport
   H+ [extracellular space] + L-Lactate [extracellular space] <-> H+ [cytosol] + L-Lactate [cytosol]
   Genes: HP0141 and HP0140

36. Guanine transport
   Guanine [extracellular space] <-> Guanine [cytosol]

37. H2CO3TP
   Carbonic acid [extracellular space] <-> Carbonic acid [cytosol]

38. H2O transport via diffusion
   H2O [extracellular space] <-> H2O [cytosol]

39. L malate reversible transport via proton symport
   H+ [extracellular space] + L-Malate [extracellular space] <-> H+ [cytosol] + L-Malate [cytosol]
   Genes: HP0724

40. Heme transport via ABC system, EC 3.6.3.41
   ATP [cytosol] + H2O [cytosol] + Protoheme [extracellular space] -> ADP [cytosol] + H+ [cytosol] + Protoheme [cytosol] + Phosphate [cytosol]

41. Hypoxanthine transport
   Hypoxanthine [extracellular space] <-> Hypoxanthine [cytosol]

42. Nitrite transport, extracellular
   Nitrite [cytosol] -> Nitrite [extracellular space]
   Genes: HP0313

43. Sodium proton antiporter  HNA is 11
   H+ [extracellular space] + Sodium [cytosol] <-> H+ [cytosol] + Sodium [extracellular space]
   Genes: nhaA or HP1183

44. Ammonia reversible transport
   Ammonium [extracellular space] <-> Ammonium [cytosol]

45. Nmntp
   H+ [extracellular space] + NMN [extracellular space] -> H+ [cytosol] + NMN [cytosol]
   Genes: HP1290

46. NO transport (diffusion)
   Nitric oxide [extracellular space] <-> Nitric oxide [cytosol]

47. L phenylalanine reversible transport via proton symport
   H+ [extracellular space] + L-Phenylalanine [extracellular space] <-> H+ [cytosol] + L-Phenylalanine [cytosol]

48. PIMEtr
   Pimelate [extracellular space] <-> Pimelate [cytosol]

49. O2 transport  diffusion
   O2 [extracellular space] <-> O2 [cytosol]

50. Orntithine reversible transport in via proton symport
   H+ [extracellular space] + Ornithine [extracellular space] <-> H+ [cytosol] + Ornithine [cytosol]
   Genes: HP1017

51. Sulfate transport via ABC system, EC 3.6.3.25
   ATP [cytosol] + H2O [cytosol] + Sulfate [extracellular space] -> ADP [cytosol] + H+ [cytosol] + Phosphate [cytosol] + Sulfate [cytosol]
   Genes: HP0228

52. Thymidine transport in via proton symport
   H+ [extracellular space] + Thymidine [extracellular space] -> H+ [cytosol] + Thymidine [cytosol]
   Genes: HP1180

53. L threonine reversible transport via proton symport
   H+ [extracellular space] + L-Threonine [extracellular space] <-> H+ [cytosol] + L-Threonine [cytosol]

54. L tryptophan reversible transport via proton symport
   H+ [extracellular space] + L-Tryptophan [extracellular space] <-> H+ [cytosol] + L-Tryptophan [cytosol]

55. L tyrosine reversible transport via proton symport
   H+ [extracellular space] + L-Tyrosine [extracellular space] <-> H+ [cytosol] + L-Tyrosine [cytosol]

56. L proline reversible transport via proton symport
   H+ [extracellular space] + L-Proline [extracellular space] <-> H+ [cytosol] + L-Proline [cytosol]
   Genes: HP0936

57. Na+/Proline-L symporter
   Sodium [extracellular space] + L-Proline [extracellular space] <-> Sodium [cytosol] + L-Proline [cytosol]
   Genes: HP0055

58. Uracil transport in via proton symport
   H+ [extracellular space] + Uracil [extracellular space] -> H+ [cytosol] + Uracil [cytosol]

59. Urea transport via facilitate diffusion
   Urea [extracellular space] <-> Urea [cytosol]
   Genes: ureI

60. Uridine transport in via proton symport
   H+ [extracellular space] + Uridine [extracellular space] -> H+ [cytosol] + Uridine [cytosol]
   Genes: HP1180

61. Xanthine transport in via proton symport
   H+ [extracellular space] + Xanthine [extracellular space] -> H+ [cytosol] + Xanthine [cytosol]

62. Pyruvate transport in via proton symport
   H+ [extracellular space] + Pyruvate [extracellular space] <-> H+ [cytosol] + Pyruvate [cytosol]

63. L serine reversible transport via proton symport
   H+ [extracellular space] + L-Serine [extracellular space] <-> H+ [cytosol] + L-Serine [cytosol]
   Genes: HP0133

64. FUMt3
   Fumarate [cytosol] + H+ [extracellular space] -> Fumarate [extracellular space] + H+ [cytosol]

65. Succinate:fumarate antiporter
   Fumarate [extracellular space] + Succinate [cytosol] <-> Fumarate [cytosol] + Succinate [extracellular space]
   Genes: HP0724

66. Succinate transport via proton symport
   H+ [extracellular space] + Succinate [extracellular space] <-> H+ [cytosol] + Succinate [cytosol]
   Genes: HP0724

67. Nitrate transport in via proton symport
   H+ [extracellular space] + Nitrate [extracellular space] -> H+ [cytosol] + Nitrate [cytosol]

68. Nitrate transport in via proton symport
   H+ [extracellular space] + Nitrate [cytosol] -> H+ [cytosol] + Nitrate [extracellular space]